Caption: Top: The pat pathway to patellamides, with an expansion showing the amino acid sequence of PatE1, the substrate for biosynthetic enzymes. The precursor peptide substrate may be demarcated as described in the Text Box. The order of the modification occurs such that heterocyclization occurs first, followed by proteolysis and macrocyclization. Late stage tailoring may further elaborate the modified peptides.
Paper: The biochemistry and structural biology of cyanobactin biosynthetic enzymes. Wenjia Gu, et al. Methods Enzymol. 2018;604:113-163. PMC6463883, F2
Pathway figure: Canonical cyanobactin biosynthetic pathway
